Relations of Homo sapiens C17orf49 in Comparative Toxicogenomics Database, through Pathway Commons
This database curates links between chemicals and genes. Its gene-to-gene pairs are inferred by rule, often only because both genes are linked to the same chemical, so the cited papers may not show a direct effect.

C17orf49 has its state changed by OGA.
C17orf49 is affected by FR900359 [PMID 37730182]; enzyme inhibitor [PMID 23301498].